# C1b-C1c:*-O1a:C1d+O1a-C1d+O1a
KEGG reaction class RC01734 (atom-type changes at the reaction centre, the different atoms and the matched atoms)

## Substrate-product pairs
- Chloral hydrate / Trichloroethanol

## Reactions
- Chloral hydrate + NADH + H+ <=> Trichloroethanol + NAD+ + H2O (R07105)

## Pathways
- Metabolism of xenobiotics by cytochrome P450 (rn00980)

## Orthologs
- alcohol dehydrogenase [EC:1.1.1.1] (K00001)
- S-(hydroxymethyl)glutathione dehydrogenase / alcohol dehydrogenase [EC:1.1.1.284 1.1.1.1] (K00121)
- alcohol dehydrogenase 1/7 [EC:1.1.1.1] (K13951)
- alcohol dehydrogenase 6 [EC:1.1.1.1] (K13952)
- alcohol dehydrogenase, propanol-preferring [EC:1.1.1.1] (K13953)
- alcohol dehydrogenase 4 [EC:1.1.1.1] (K13980)
